A KEGG ortholog group

## Pathways
* Cholesterol metabolism (map04979)

## Functional classification
* KEGG Orthology (KO) > Brite Hierarchies > Protein families: signaling and cellular processes > Exosome
* Exosome > Exosomal proteins > Exosomal proteins of other cancer cells

This ortholog is beta-2-glycoprotein 1.
KEGG ortholog K17305
Symbol: APOH, B2G1

## Genes in model organisms
* Homo sapiens (human): APOH
* Mus musculus (house mouse): Apoh
* Rattus norvegicus (rat): Apoh
* Danio rerio (zebrafish): ntd5

## Cross-references
* GO: 0060230

## References
* McNeil HP et al. Anti-phospholipid antibodies are directed against a complex antigen that includes a lipid-binding inhibitor of coagulation: beta 2-glycoprotein I (apolipoprotein H). Proc Natl Acad Sci U S A 87:4120-4 (1990) PMID:2349221
